Regulon: NsrR regulon
Organism: Vibrio parahaemolyticus RIMD 2210633
Source: RegPrecise 3
Regulator type: Transcription factor
Regulation mode: repressor
Size: 3 genes in 3 operons
Method: comparative genomics reconstruction; positions are relative to the first gene's start codon
Biological process: Nitrosative stress response
Effector: Nitric oxide
Regulator family: Rrf2
Regulator locus tag: VP2808
Regulog: NsrR - Vibrionales

Regulated operons:
Operon nnrS
  Site: CATGTATTTTTTATGCATG at -83 (score 5.7)
  nnrS (VP2390): NnrS protein involved in response to NO
Operon hmp
  Sites: GATACATTTGAGATACAAC at -63 (score 4.8); CATGCATTACAAATACAAC at -38 (score 5.4)
  hmp (VP2809): Flavohemoprotein (Hemoglobin-like protein) (Flavohemoglobin) (Nitric oxide dioxygenase) (EC 1.14.12.17)
Operon nsrR
  Sites: GTTGTATTTGTAATGCATG at -139 (score 5.4); GTTGTATCTCAAATGTATC at -114 (score 4.8)
  nsrR (VP2808): Nitrite-sensitive transcriptional repressor NsrR
